Ortholog: nucleolar complex protein 2
KEGG ortholog K14833
Symbol: NOC2

## Functional classification
* KEGG Orthology (KO) > Brite Hierarchies > Protein families: genetic information processing > Ribosome biogenesis
* Ribosome biogenesis > Eukaryotic type > Pre-60S particles > Other pre-60S particles

## Genes in model organisms
* Homo sapiens (human): NOC2L
* Mus musculus (house mouse): Noc2l
* Drosophila melanogaster (fruit fly): Noc2
* Caenorhabditis elegans (nematode): pro-2
* Saccharomyces cerevisiae (budding yeast): NOC2
* Arabidopsis thaliana (thale cress): AT2G18220, RBL
* Rattus norvegicus (rat): Noc2l
* Danio rerio (zebrafish): noc2l
* Schizosaccharomyces pombe (fission yeast): noc201
* Oryza sativa japonica (Japanese rice): OsJ_32023, 4351580

## References
* Milkereit P et al. Maturation and intranuclear transport of pre-ribosomes requires Noc proteins. Cell 105:499-509 (2001) doi:10.1016/S0092-8674(01)00358-0
